Cav3.1
Class: voltage-gated ion channel
Family: Voltage-gated calcium channels  (CaV)
Genes: human CACNA1G; mouse Cacna1g; rat Cacna1g

Ligands:
- Endogenous: anandamide (channel blocker, antagonist; pIC50 5.4; human; PMID 11742980)
- Approved drug: flunarizine (channel blocker, antagonist; pIC50 6.3; human; PMID 11784784)
- Approved drug: mibefradil (channel blocker, antagonist, non-selective; pIC50 6.0-6.6; human; PMID 10991994)
- Approved drug: pimozide (channel blocker, antagonist; pIC50 7.5; rat; PMID 11784784)
- (-)-(R)-efonidipine (channel blocker, antagonist; pIC50 5.0-7.0; rat; PMID 15545287)
- 6-prenylnaringenin (channel blocker, antagonist; pIC50 6.0; human; PMID 30031654)
- ABT-639 (channel blocker, pore blocker; pIC50 5.0; human; PMID 24726441)
- ACT-709478 (channel blocker, inhibition; pIC50 8.2; human; PMID 29116786)
- ML218 (channel blocker, pore blocker; pIC50 6.5; human; PMID 22368764)
- Ni2+ (channel blocker, antagonist, non-selective; pIC50 3.6-3.8; rat; PMID 10585925)
- TTA-A2 (channel blocker, pore blocker; pIC50 7.0; human; voltage-dependent; PMID 23257507)
- TTA-P2 (channel blocker, pore blocker; pIC50 7.0; rat; PMID 21821734)
- suvecaltamide (channel blocker, inhibition; pIC50 8.9; human; PMID 27579577)
- ulixacaltamide (channel blocker, pore blocker; pIC50 7.3; human; voltage-dependent; PMID 22344687)
- kurtoxin (gating inhibitor, antagonist, non-selective; pIC50 7.3-7.8; rat; PMID 11896142, 10196582)